Quercetin (part 4 of 11)
Rattus norvegicus, Comparative Toxicogenomics Database, MeSH D011794

- Quercetin inhibits the reaction [Dehydroepiandrosterone results in increased expression of IL6 protein] (PMID 27634381)
- Quercetin inhibits the reaction [Dietary Fats promotes the reaction [Ceruletide results in increased expression of IL6 mRNA]] (PMID 26873426)
- Quercetin inhibits the reaction [Fructose results in increased expression of IL6 protein] (PMID 22426011)
- Quercetin inhibits the reaction [Glucose results in increased expression of IL6 mRNA] (PMID 23770986)
- Quercetin inhibits the reaction [Glucose results in increased expression of IL6 protein] (PMID 23770986)
- Quercetin inhibits the reaction [Isoproterenol results in increased expression of IL6 protein] (PMID 27527349)
- Quercetin inhibits the reaction [lead acetate results in increased expression of IL6 protein] (PMID 22728154)
- Quercetin inhibits the reaction [lipopolysaccharide, E. coli O26-B6 results in increased expression of IL6 protein] (PMID 25995762)
- Quercetin inhibits the reaction [lipopolysaccharide, Escherichia coli O111 B4 results in increased expression of IL6 mRNA] (PMID 38246289)
- Quercetin inhibits the reaction [Methotrexate results in increased expression of IL6 protein] (PMID 39988050)
- Quercetin inhibits the reaction [[Sincalide co-treated with Palmitic Acid] results in increased expression of IL6 protein] (PMID 26873426)
- Quercetin inhibits the reaction [[Streptozocin co-treated with Dietary Fats] results in increased expression of IL6 protein] (PMID 34922902)
- Quercetin inhibits the reaction [[Atrazine co-treated with Bucladesine] results in increased expression of INHA mRNA] (PMID 23200735)
- Quercetin inhibits the reaction [Atrazine results in increased expression of INHA mRNA] (PMID 23200735)
- Quercetin inhibits the reaction [INS protein results in increased uptake of Glucose] (PMID 8725009)
- Nifedipine inhibits the reaction [Quercetin results in increased secretion of INS1 protein] (PMID 23530660)
- Quercetin affects the reaction [[Dietary Fats co-treated with Sucrose] affects the expression of INS1 protein] (PMID 24338341)
- [Quercetin co-treated with Thapsigargin] results in increased secretion of INS1 protein (PMID 23530660)
- Quercetin inhibits the reaction [Dehydroepiandrosterone results in increased expression of INS1 protein] (PMID 27634381)
- Quercetin inhibits the reaction [Fructose results in increased expression of INS1 mRNA] (PMID 23533474)
- Quercetin inhibits the reaction [Fructose results in increased expression of INS1 protein] (PMID 19605544)
- Quercetin inhibits the reaction [Fructose results in increased secretion of INS1 protein] (PMID 23533474)
- Quercetin inhibits the reaction [INS1 protein results in increased phosphorylation of NOS3 protein] (PMID 19903466)
- Quercetin inhibits the reaction [INS1 protein results in increased transport of and results in increased oxidation of Glucose] (PMID 1324726)
- Quercetin inhibits the reaction [Palmitic Acid inhibits the reaction [INS1 protein results in increased uptake of Deoxyglucose]] (PMID 22713545)
- Quercetin inhibits the reaction [pervanadate promotes the reaction [INS1 protein results in increased uptake of 3-O-Methylglucose]] (PMID 8404595)
- Quercetin inhibits the reaction [[Streptozocin co-treated with Niacinamide] results in increased expression of INS1 protein] (PMID 37566541)
- Quercetin inhibits the reaction [TNF protein inhibits the reaction [INS1 protein results in increased uptake of Deoxyglucose]] (PMID 22713545)
- Quercetin promotes the reaction [3-Pyridinecarboxylic acid, 1,4-dihydro-2,6-dimethyl-5-nitro-4-(2-(trifluoromethyl)phenyl)-, Methyl ester results in increased secretion of INS1 protein] (PMID 23530660)
- Quercetin promotes the reaction [INS1 protein results in increased uptake of Deoxyglucose] (PMID 22713545)
- Quercetin inhibits the reaction [Fructose results in increased expression of INS2 mRNA] (PMID 23533474)
- Quercetin inhibits the reaction [[Atrazine co-treated with Bucladesine] results in increased expression of INSL3 mRNA] (PMID 23200735)
- Quercetin inhibits the reaction [Atrazine results in increased expression of INSL3 mRNA] (PMID 23200735)
- [Dietary Fats co-treated with Streptozocin co-treated with Quercetin] affects the expression of INSR mRNA (PMID 21439094)
- Quercetin inhibits the reaction [Fructose results in decreased phosphorylation of INSR protein] (PMID 22426011, 24491314)
- Quercetin inhibits the reaction [[Streptozocin co-treated with Niacinamide] results in decreased expression of INSR protein] (PMID 37566541)
- Quercetin inhibits the reaction [Dehydroepiandrosterone results in decreased phosphorylation of IRS1 protein] (PMID 27634381)
- Quercetin inhibits the reaction [Fructose results in decreased phosphorylation of IRS1 protein] (PMID 22426011)
- Quercetin inhibits the reaction [[Streptozocin co-treated with Niacinamide] results in decreased expression of IRS2 protein] (PMID 37566541)
- Quercetin inhibits the reaction [Oxygen deficiency results in increased expression of ITGA5 protein] (PMID 26476374)
- Quercetin results in decreased expression of [ITGB3 protein binds to ITGAV protein] (PMID 28431985)
- Quercetin inhibits the reaction [Oxygen deficiency results in increased expression of ITGB1 protein] (PMID 26476374)
- Quercetin inhibits the reaction [cypermethrin results in increased expression of JAK2 mRNA] (PMID 35876585)
- Quercetin inhibits the reaction [Fructose results in decreased phosphorylation of JAK2 protein] (PMID 22426011)
- Quercetin inhibits the reaction [4-hydroxy-2-nonenal results in increased phosphorylation of JUN protein] (PMID 9890986)
- Quercetin inhibits the reaction [Glucose affects the localization of JUN protein] (PMID 20542118)
- Quercetin inhibits the reaction [Cadmium Chloride results in increased expression of KEAP1 protein] (PMID 37460789)
- Quercetin inhibits the reaction [Cyclophosphamide results in decreased expression of KEAP1 mRNA] (PMID 37419146)
- Quercetin inhibits the reaction [Atrazine results in decreased expression of KITLG mRNA] (PMID 22372587)
- [Quercetin co-treated with alpha-Tocopherol] inhibits the reaction [Cadmium results in decreased activity of LCAT protein] (PMID 21535577)
- [Quercetin co-treated with alpha-Tocopherol] inhibits the reaction [Isoproterenol results in decreased activity of LCAT protein] (PMID 19595682)
- [migalastat results in decreased activity of LCT protein] which results in decreased uptake of Quercetin (PMID 12663055)
- Quercetin inhibits the reaction [difenoconazole results in increased activity of LDHA protein] (PMID 28679351)
- Quercetin inhibits the reaction [Doxorubicin results in increased activity of LDHA protein] (PMID 30636491)
- Quercetin inhibits the reaction [Rotenone results in increased activity of LDHA protein] (PMID 35337893)
- YWHAG protein promotes the reaction [Quercetin inhibits the reaction [Doxorubicin results in increased activity of LDHA protein]] (PMID 30636491)
- Quercetin inhibits the reaction [Diethylhexyl Phthalate results in decreased activity of LDHC protein] (PMID 25882133)
- Quercetin inhibits the reaction [Oxygen deficiency results in decreased expression of LEFTY2 mRNA] (PMID 26476374)
- Quercetin inhibits the reaction [Dietary Fats results in increased expression of LEP protein] (PMID 24622831)
- Quercetin inhibits the reaction [Fructose results in increased expression of LEP protein] (PMID 22426011)
- Quercetin inhibits the reaction [Fructose results in increased secretion of LEP protein] (PMID 23533474)
- Quercetin inhibits the reaction [Fructose results in increased expression of and results in increased phosphorylation of LEPR protein] (PMID 22426011)
- Quercetin inhibits the reaction [Fructose results in decreased expression of LGALS9 mRNA] (PMID 19605544)
- Quercetin inhibits the reaction [Fructose results in decreased expression of LGALS9 protein] (PMID 19605544)
- Quercetin inhibits the reaction [Cadmium Chloride results in decreased expression of LHB protein] (PMID 22356231)
- Quercetin inhibits the reaction [estradiol 3-benzoate results in decreased secretion of LHB protein] (PMID 24316378)
- Quercetin inhibits the reaction [Fenitrothion results in decreased secretion of LHB protein] (PMID 26264430)
- Quercetin inhibits the reaction [manganese chloride results in decreased expression of LHB protein] (PMID 28040552)
- Quercetin inhibits the reaction [Petroleum results in decreased expression of LHB protein] (PMID 25046308)
- Quercetin inhibits the reaction [[Atrazine co-treated with Bucladesine] results in increased expression of LHCGR mRNA] (PMID 23200735)
- Quercetin inhibits the reaction [Atrazine results in increased expression of LHCGR mRNA] (PMID 23200735)
- Quercetin inhibits the reaction [Rotenone results in increased activity of MAOA protein] (PMID 35337893)
- [Quercetin co-treated with crocin] inhibits the reaction [Blood Glucose results in increased lipidation of MAP1LC3B protein] (PMID 33021114)
- Quercetin inhibits the reaction [Cadmium results in increased expression of and results in increased lipidation of MAP1LC3B protein] (PMID 32347499)
- Quercetin inhibits the reaction [[Vehicle Emissions results in increased abundance of Particulate Matter] which results in increased expression of MAP1LC3B mRNA] (PMID 34751495)
- Quercetin inhibits the reaction [[Vehicle Emissions results in increased abundance of Particulate Matter] which results in increased expression of MAP1LC3B protein] (PMID 34751495)
- Quercetin inhibits the reaction [Vincristine results in increased expression of MAP1LC3B protein] (PMID 36808657)
- Quercetin promotes the reaction [crocin inhibits the reaction [Blood Glucose results in increased lipidation of MAP1LC3B protein]] (PMID 33021114)
- 2-(2-amino-3-methoxyphenyl)-4H-1-benzopyran-4-one inhibits the reaction [Quercetin results in increased phosphorylation of MAPK1 protein] (PMID 26053266, 26136938)
- 4-(4-fluorophenyl)-2-(4-hydroxyphenyl)-5-(4-pyridyl)imidazole inhibits the reaction [Quercetin results in increased phosphorylation of MAPK1 protein] (PMID 26053266)
- [Hydrogen Peroxide co-treated with Quercetin] results in increased phosphorylation of MAPK1 protein (PMID 17045724)
- N-(2-(4-bromocinnamylamino)ethyl)-5-isoquinolinesulfonamide inhibits the reaction [Quercetin promotes the reaction [Glucose results in increased expression of MAPK1 protein modified form]] (PMID 20860660)
- [pyrazolanthrone co-treated with SB 203580 co-treated with 2-(2-amino-3-methoxyphenyl)-4H-1-benzopyran-4-one] inhibits the reaction [Quercetin results in increased phosphorylation of MAPK1 protein] (PMID 26136938)
- pyrazolanthrone inhibits the reaction [Quercetin results in increased phosphorylation of MAPK1 protein] (PMID 26136938)
- [Quercetin co-treated with Tretinoin] results in decreased phosphorylation of MAPK1 protein (PMID 25203460)
- Quercetin inhibits the reaction [Air Pollutants, Occupational results in increased phosphorylation of MAPK1 protein] (PMID 37467934)
- Quercetin inhibits the reaction [arsenite results in increased phosphorylation of MAPK1 protein] (PMID 20377179)
- Quercetin inhibits the reaction [Cadmium Chloride results in decreased phosphorylation of MAPK1 protein] (PMID 37460789)
- Quercetin inhibits the reaction [Fructose results in decreased phosphorylation of MAPK1 protein] (PMID 22426011)
- Quercetin inhibits the reaction [[Hydrogen Peroxide co-treated with Tretinoin] results in increased phosphorylation of MAPK1 protein] (PMID 25203460)
- Quercetin inhibits the reaction [Hydrogen Peroxide results in increased phosphorylation of and results in increased activity of MAPK1 protein] (PMID 10972672)
- Quercetin inhibits the reaction [lead acetate results in increased phosphorylation of MAPK1 protein] (PMID 22728154)
- Quercetin inhibits the reaction [lipoteichoic acid results in increased phosphorylation of MAPK1 protein] (PMID 20685402)
- Quercetin inhibits the reaction [[Methylnitrosourea co-treated with Testosterone] results in increased phosphorylation of MAPK1 protein] (PMID 25164625)
- Quercetin promotes the reaction [Glucose results in increased expression of MAPK1 protein modified form] (PMID 20860660)
- Quercetin promotes the reaction [Glyburide results in increased expression of MAPK1 protein modified form] (PMID 20860660)
- [Resveratrol co-treated with Phytic Acid co-treated with ferulic acid co-treated with Quercetin] results in increased phosphorylation of MAPK1 protein (PMID 21203465)
- SB 203580 inhibits the reaction [Quercetin results in increased phosphorylation of MAPK1 protein] (PMID 26136938)
- U 0126 inhibits the reaction [Quercetin promotes the reaction [Glucose results in increased expression of MAPK1 protein modified form]] (PMID 20860660)
- Quercetin inhibits the reaction [Cadmium Chloride results in increased phosphorylation of MAPK10 protein] (PMID 27389774)
- Quercetin inhibits the reaction [cypermethrin results in increased expression of MAPK14 mRNA] (PMID 35876585)
- 2-(2-amino-3-methoxyphenyl)-4H-1-benzopyran-4-one inhibits the reaction [Quercetin results in increased phosphorylation of MAPK3 protein] (PMID 26053266, 26136938)
- 4-(4-fluorophenyl)-2-(4-hydroxyphenyl)-5-(4-pyridyl)imidazole inhibits the reaction [Quercetin results in increased phosphorylation of MAPK3 protein] (PMID 26053266)
- [Hydrogen Peroxide co-treated with Quercetin] results in increased phosphorylation of MAPK3 protein (PMID 17045724)
- N-(2-(4-bromocinnamylamino)ethyl)-5-isoquinolinesulfonamide inhibits the reaction [Quercetin promotes the reaction [Glucose results in increased expression of MAPK3 protein modified form]] (PMID 20860660)
- [pyrazolanthrone co-treated with SB 203580 co-treated with 2-(2-amino-3-methoxyphenyl)-4H-1-benzopyran-4-one] inhibits the reaction [Quercetin results in increased phosphorylation of MAPK3 protein] (PMID 26136938)
- pyrazolanthrone inhibits the reaction [Quercetin results in increased phosphorylation of MAPK3 protein] (PMID 26136938)
- [Quercetin co-treated with Tretinoin] results in decreased phosphorylation of MAPK3 protein (PMID 25203460)
- Quercetin inhibits the reaction [Air Pollutants, Occupational results in increased phosphorylation of MAPK3 protein] (PMID 37467934)
- Quercetin inhibits the reaction [arsenite results in increased phosphorylation of MAPK3 protein] (PMID 20377179)
- Quercetin inhibits the reaction [Cadmium Chloride results in decreased phosphorylation of MAPK3 protein] (PMID 37460789)
- Quercetin inhibits the reaction [Fructose results in decreased phosphorylation of MAPK3 protein] (PMID 22426011)
- Quercetin inhibits the reaction [[Hydrogen Peroxide co-treated with Tretinoin] results in increased phosphorylation of MAPK3 protein] (PMID 25203460)
- Quercetin inhibits the reaction [Hydrogen Peroxide results in increased phosphorylation of and results in increased activity of MAPK3 protein] (PMID 10972672)
- Quercetin inhibits the reaction [lead acetate results in increased phosphorylation of MAPK3 protein] (PMID 22728154)
- Quercetin inhibits the reaction [lipoteichoic acid results in increased phosphorylation of MAPK3 protein] (PMID 20685402)
- Quercetin inhibits the reaction [[Methylnitrosourea co-treated with Testosterone] results in increased phosphorylation of MAPK3 protein] (PMID 25164625)
- Quercetin promotes the reaction [Glucose results in increased expression of MAPK3 protein modified form] (PMID 20860660)
- Quercetin promotes the reaction [Glyburide results in increased expression of MAPK3 protein modified form] (PMID 20860660)
- [Resveratrol co-treated with Phytic Acid co-treated with ferulic acid co-treated with Quercetin] results in increased phosphorylation of MAPK3 protein (PMID 21203465)
- SB 203580 inhibits the reaction [Quercetin results in increased phosphorylation of MAPK3 protein] (PMID 26136938)
- U 0126 inhibits the reaction [Quercetin promotes the reaction [Glucose results in increased expression of MAPK3 protein modified form]] (PMID 20860660)
- Quercetin inhibits the reaction [[Xanthine co-treated with XDH protein] results in increased phosphorylation of MAPKAPK2 protein] (PMID 26374991)
- Quercetin inhibits the reaction [aluminum lactate results in increased phosphorylation of MAPT protein] (PMID 26493151)
- Quercetin inhibits the reaction [Glucose results in increased expression of MCP1 mRNA] (PMID 20542118)
- Quercetin inhibits the reaction [Glucose results in increased expression of MCP1 protein] (PMID 20542118)
- [Quercetin co-treated with Hydrogen Peroxide] results in increased expression of MDM2 mRNA (PMID 27525270)
- [Quercetin co-treated with Warfarin] results in decreased carboxylation of MGP protein (PMID 23223575)
- [Resveratrol co-treated with Phytic Acid co-treated with ferulic acid co-treated with Quercetin] results in increased expression of MIR101A mRNA (PMID 21203465)
- [Resveratrol co-treated with Phytic Acid co-treated with ferulic acid co-treated with Quercetin] results in increased expression of MIR10A mRNA (PMID 21203465)
- [Resveratrol co-treated with Phytic Acid co-treated with ferulic acid co-treated with Quercetin] results in increased expression of MIR181C mRNA (PMID 21203465)
- [Resveratrol co-treated with Phytic Acid co-treated with ferulic acid co-treated with Quercetin] results in decreased expression of MIR20B mRNA (PMID 21203465)
- [Resveratrol co-treated with Phytic Acid co-treated with ferulic acid co-treated with Quercetin] results in increased expression of MIR21 mRNA (PMID 21203465)
- [Resveratrol co-treated with Phytic Acid co-treated with ferulic acid co-treated with Quercetin] results in increased expression of MIR214 mRNA (PMID 21203465)
- [Resveratrol co-treated with Phytic Acid co-treated with ferulic acid co-treated with Quercetin] results in increased expression of MIR25 mRNA (PMID 21203465)
- [Resveratrol co-treated with Phytic Acid co-treated with ferulic acid co-treated with Quercetin] results in decreased expression of MIR27B mRNA (PMID 21203465)
- [Resveratrol co-treated with Phytic Acid co-treated with ferulic acid co-treated with Quercetin] results in increased expression of MIR29C mRNA (PMID 21203465)
- [Resveratrol co-treated with Phytic Acid co-treated with ferulic acid co-treated with Quercetin] results in increased expression of MIR324 mRNA (PMID 21203465)
- [Resveratrol co-treated with Phytic Acid co-treated with ferulic acid co-treated with Quercetin] results in increased expression of MIR339 mRNA (PMID 21203465)
- [Resveratrol co-treated with Phytic Acid co-treated with ferulic acid co-treated with Quercetin] results in increased expression of MIR351 mRNA (PMID 21203465)
- [Resveratrol co-treated with Phytic Acid co-treated with ferulic acid co-treated with Quercetin] results in increased expression of MIR450A1 mRNA (PMID 21203465)
- [Resveratrol co-treated with Phytic Acid co-treated with ferulic acid co-treated with Quercetin] results in increased expression of MIR667 mRNA (PMID 21203465)
- [Resveratrol co-treated with Phytic Acid co-treated with ferulic acid co-treated with Quercetin] results in decreased expression of MIR687 mRNA (PMID 21203465)
- [Resveratrol co-treated with Phytic Acid co-treated with ferulic acid co-treated with Quercetin] results in increased expression of MIR760 mRNA (PMID 21203465)
- [Quercetin co-treated with Carbon Tetrachloride] results in increased expression of MMP2 mRNA (PMID 22989100)
- Quercetin inhibits the reaction [Oxygen deficiency results in increased expression of MMP2 mRNA] (PMID 26476374)
- Quercetin inhibits the reaction [Oxygen deficiency results in increased expression of MMP2 protein] (PMID 26476374)
- Quercetin promotes the reaction [Carbon Tetrachloride results in increased activity of MMP2 protein] (PMID 22989100)
- [Quercetin co-treated with Polylactic Acid-Polyglycolic Acid Copolymer] inhibits the reaction [Ethanol results in increased expression of and results in increased activity of MMP9 protein] (PMID 22257724)
- [Quercetin co-treated with Polylactic Acid-Polyglycolic Acid Copolymer] inhibits the reaction [Ethanol results in increased secretion of MMP9 protein] (PMID 22257724)
- Quercetin inhibits the reaction [Ethanol results in increased expression of and results in increased activity of MMP9 protein] (PMID 22257724)
- Quercetin inhibits the reaction [Ethanol results in increased secretion of MMP9 protein] (PMID 22257724)
- Quercetin inhibits the reaction [[Lipopolysaccharides co-treated with Tetradecanoylphorbol Acetate] results in increased activity of MMP9 protein] (PMID 14700523, 16647178)
- Quercetin inhibits the reaction [Oxygen deficiency results in increased expression of MMP9 mRNA] (PMID 26476374)
- Quercetin inhibits the reaction [Oxygen deficiency results in increased expression of MMP9 protein] (PMID 26476374)
- Quercetin promotes the reaction [Carbon Tetrachloride results in increased activity of MMP9 protein] (PMID 22989100)
- Quercetin promotes the reaction [Carbon Tetrachloride results in increased expression of MMP9 mRNA] (PMID 22989100)
- [Quercetin co-treated with Polylactic Acid-Polyglycolic Acid Copolymer] inhibits the reaction [Ethanol results in increased activity of MPO protein] (PMID 22257724)
- Quercetin inhibits the reaction [Cadmium Chloride results in increased activity of MPO protein] (PMID 25064450)
- Quercetin inhibits the reaction [Cyclophosphamide results in increased activity of MPO protein] (PMID 34748891, 35906875)
- Quercetin inhibits the reaction [Doxorubicin results in increased expression of MPO protein] (PMID 29474904)
- Quercetin inhibits the reaction [Ethanol results in increased activity of MPO protein] (PMID 22257724)
- Quercetin inhibits the reaction [lipopolysaccharide, E. coli O26-B6 results in increased activity of MPO protein] (PMID 25995762)
- Quercetin inhibits the reaction [manganese chloride results in increased activity of MPO protein] (PMID 28040552)
- Quercetin inhibits the reaction [[Oxygen deficiency co-treated with Glucose deficiency] results in increased activity of MPO protein] (PMID 23758074)
- Quercetin promotes the reaction [Famotidine inhibits the reaction [Indomethacin results in increased activity of MPO protein]] (PMID 25926722)
- Quercetin inhibits the reaction [Glyphosate results in increased expression of MT1 mRNA] (PMID 30821249)
- Quercetin promotes the reaction [Cadmium results in increased expression of MT1 mRNA] (PMID 16226777)
- Quercetin promotes the reaction [Cadmium results in increased expression of MT2 mRNA] (PMID 16226777)
- Quercetin inhibits the reaction [Glyphosate results in increased expression of MT2A mRNA] (PMID 30821249)
- Quercetin inhibits the reaction [Levetiracetam results in decreased expression of MTOR protein] (PMID 37098359)
- Quercetin inhibits the reaction [[Methylnitrosourea co-treated with Testosterone] results in increased expression of MTOR protein] (PMID 25164625)
- [Warfarin co-treated with Vitamin K co-treated with Quercetin] results in increased expression of MYH1 mRNA (PMID 23117658)
- Quercetin inhibits the reaction [Oxygen deficiency results in increased expression of MYH3 mRNA] (PMID 26476374)
- Quercetin inhibits the reaction [Doxorubicin results in increased expression of NCF1 mRNA] (PMID 24902966)
- Quercetin inhibits the reaction [aluminum lactate results in decreased expression of ND1 mRNA] (PMID 26493151)
- Quercetin inhibits the reaction [aluminum lactate results in decreased expression of ND2 mRNA] (PMID 26493151)
- Quercetin inhibits the reaction [aluminum lactate results in decreased expression of ND3 mRNA] (PMID 26493151)
- Quercetin inhibits the reaction [Doxorubicin results in increased expression of NES protein] (PMID 29474904)
- 2-(2-amino-3-methoxyphenyl)-4H-1-benzopyran-4-one inhibits the reaction [Quercetin affects the localization of NFE2L2 protein] (PMID 22056766, 24331699)
- [Quercetin co-treated with Diethylhexyl Phthalate] results in decreased expression of NFE2L2 mRNA (PMID 35510228)
- Quercetin inhibits the reaction [Cadmium Chloride results in decreased expression of NFE2L2 protein] (PMID 37460789)
- Quercetin inhibits the reaction [Cyclophosphamide results in increased expression of NFE2L2 mRNA] (PMID 37419146)
- Quercetin inhibits the reaction [cypermethrin results in decreased expression of NFE2L2 mRNA] (PMID 35876585)
- Quercetin inhibits the reaction [[Dietary Carbohydrates co-treated with Dietary Fats] results in decreased expression of NFE2L2 protein] (PMID 22535755)
- Quercetin inhibits the reaction [Glucose results in decreased expression of NFE2L2 mRNA] (PMID 23770986)
- Quercetin inhibits the reaction [Glucose results in decreased expression of NFE2L2 protein] (PMID 23770986)
- Quercetin inhibits the reaction [Levetiracetam results in decreased expression of NFE2L2 protein] (PMID 37098359)
- Quercetin inhibits the reaction [Vincristine results in decreased expression of NFE2L2 protein] (PMID 33038355, 36808657)
- Quercetin results in increased expression of and results in increased activity of NFE2L2 protein (PMID 27166148)
- Quercetin inhibits the reaction [Atrazine results in increased expression of NFKB1 mRNA] (PMID 22372587, 23070809)
- Quercetin inhibits the reaction [cypermethrin results in increased expression of NFKB1 mRNA] (PMID 35876585)
- Quercetin inhibits the reaction [Rotenone results in increased expression of NFKB1 mRNA] (PMID 35337893)
- Quercetin inhibits the reaction [Fructose results in increased phosphorylation of NFKBIA protein] (PMID 24491314)
- Quercetin inhibits the reaction [Glucose results in increased expression of NFKBIA protein] (PMID 23770986)
- Quercetin inhibits the reaction [Glucose results in increased expression of NFKBIA protein modified form] (PMID 23770986)
- Quercetin inhibits the reaction [[Sincalide co-treated with Palmitic Acid] results in increased degradation of NFKBIA protein] (PMID 26873426)
- Quercetin inhibits the reaction [Streptozocin results in increased degradation of NFKBIA protein] (PMID 16177186)
- Quercetin inhibits the reaction [[Sincalide co-treated with Palmitic Acid] results in increased degradation of NFKBIB protein] (PMID 26873426)
- NGF protein inhibits the reaction [Quercetin inhibits the reaction [Oxygen deficiency results in increased phosphorylation of NTRK1 protein]] (PMID 26476374)
- Quercetin inhibits the reaction [Fructose results in increased expression of NLRP3 protein] (PMID 22426011, 24491314)
- Quercetin inhibits the reaction [Glucose results in increased expression of NLRP3 protein] (PMID 23647015)
- Quercetin inhibits the reaction [Streptozocin results in increased expression of NLRP3 mRNA] (PMID 23647015)
- Quercetin inhibits the reaction [Streptozocin results in increased expression of NLRP3 protein] (PMID 23647015)
- Quercetin inhibits the reaction [Cyclophosphamide results in increased expression of NOS1 protein] (PMID 35906875)
- Quercetin inhibits the reaction [Ethanol results in decreased expression of NOS1 protein] (PMID 18506933)
- [Quercetin co-treated with Polylactic Acid-Polyglycolic Acid Copolymer] inhibits the reaction [Ethanol results in increased expression of NOS2 protein] (PMID 22257724)
- Quercetin inhibits the reaction [17-(dimethylaminoethylamino)-17-demethoxygeldanamycin inhibits the reaction [Lipopolysaccharides results in increased expression of NOS2 protein]] (PMID 27224288)
- Quercetin inhibits the reaction [1-Methyl-4-phenylpyridinium results in increased expression of NOS2 protein] (PMID 22919443)
- Quercetin inhibits the reaction [Cadmium results in increased expression of NOS2 protein] (PMID 16226777)
- Quercetin inhibits the reaction [Carbon Tetrachloride results in increased expression of NOS2 protein] (PMID 12741479)
- Quercetin inhibits the reaction [cypermethrin results in increased expression of NOS2 mRNA] (PMID 35876585)
